Organism: Homo sapiens
Source: CellPhoneDB v5

Ligand -> receptor pairs (+ joins subunits):
VTN -> ITGA2B+ITGB3 (ligand-receptor)
VTN -> ITGB1+ITGAV (ligand-receptor)
VTN -> ITGAV+ITGB3 (ligand-receptor)

Ligand-side genes: VTN (Vitronectin)
Receptor genes: ITGA2B (Integrin alpha-IIb); ITGAV (Integrin alpha-V); ITGB1 (Integrin beta-1); ITGB3 (Integrin beta-3)

Signalling family: Adhesion by Vitronectin